Pathway figure: Immune response to SARS‐CoV‐2 in children: A review of the current knowledge
Paper: Immune response to SARS‐CoV‐2 in children: A review of the current knowledge. Filippos Filippatos, et al. Pediatr Investig. 2021 Sep;5(3):217-228. PMC8441939, F1
Candidate Homo sapiens genes, from OCR of the figure and alias matching: IRF3, STAT2, IRF9
Candidate Mus musculus genes, from OCR of the figure and alias matching: 106821731, Irf3, Stat2, Irf9

Caption: Basic molecular mechanisms of innate immune cells in response to SARS‐CoV‐2 infection. (1) Cells of the innate immune recognize pathogen‐associated molecular patterns (PAMPs), like viral proteins and double‐stranded RNA (dsRNA), through transmembrane or intracellular pattern recognition receptors (PRRs) such as toll‐Like receptors (TLRs) or RIG‐I‐like receptors (RLRs) consisting of the retinoic acid‐inducible gene‐I (RIG‐I) and the melanoma differentiation‐associated protein 5 (MDA5). (2) This recognition leads to the activation of the transcription factors, nuclear factor kappa B (NF‐κB), interferon regulatory factor 3 (IRF3), and IRF7, resulting in the expression of interferons (IFNs) α/β. (3) The binding of INF‐α/β to interferon‐alpha/beta receptor (INFAR) activates the JAK/STAT signaling pathway, which leads to (4) the expression of interferon‐stimulated genes (ISGs), by the signal transducer and activator of transcription 1 (STAT1), STAT2 and IRF9, and (5) finally to release of different cytokines, chemokines and anti‐viral proteins. The figure was designed by the biorender in silico tool (https://app.biorender.com/).
